Boxplots of genome-wide association studies (GWAS) P values for significant gene sets
Calcium Signaling Pathway Genes RUNX2 and CACNA1C Are Associated With Calcific Aortic Valve Disease. Sandra Guauque-Olarte, et al. Circ Cardiovasc Genet. ;8(6):812-822. PMC4934886, F3

Boxplots of genome-wide association studies (GWAS) P values for significant gene sets. Corrected P values for each pathway are shown in parentheses. The vertical dashed line indicates P=0.01. Each point represents a gene. Please see for more details about gene set analysis single-nucleotide polymorphisms. ECM indicates extracellular matrix; and GnRH, gonadotropin-releasing hormone.
